A KEGG ortholog group

## Diseases
- 46,XX testicular disorder of sex development (H00598)
- 46,XY gonadal dysgenesis (H00607)

## Functional classification
- KEGG Orthology (KO) > Brite Hierarchies > Protein families: genetic information processing > Transcription factors
- Transcription factors > Eukaryotic type > beta-Scaffold factors with minor groove contacts > HMG SOX

Name of this ortholog: sex-determining region Y protein (SOX group A)
KEGG ortholog K09266
Symbol: SRY

## Genes in model organisms
- Homo sapiens (human): SRY
- Mus musculus (house mouse): Sry
- Rattus norvegicus (rat): Sry4, Sry3b2, Sry2, Sry3A, Sry3, Sry3C, Sry3B1, 134484451, Sry

## References
- Bowles J et al. Phylogeny of the SOX family of developmental transcription factors based on sequence and structural indicators. Dev Biol 227:239-55 (2000) doi:10.1006/dbio.2000.9883
